# References for The bis-Amido Imadazole Receptor/Transporter (bAIR/T) (TC 2.B.84)

Davis, J.T., P.A. Gale, and R. Quesada. (2020). Advances in anion transport and supramolecular medicinal chemistry. Chem Soc Rev. [Epub: Ahead of Print]
Shinde, S.V. and P. Talukdar. (2019). Transmembrane H/Cl cotransport activity of bis(amido)imidazole receptors. Org Biomol Chem 17: 4483-4490.
Shinde, S.V., and P. Talukdar,. (2018). An anion receptor that facilitates transmembrane proton-anion symport by deprotonating its sulfonamide N-H proton. Chem Commun (Camb) 54: 10351-10354.